Caption: A. In the absence of Hedgehog ligand (Hh), Patched (Patch) prevents Smoothened (Smo) from entering the primary cilium (PC), repressing Smo activity. This allows the sequential phosphorylation of Gli by several kinases: protein kinase A (PKA), glycogen synthase-3β(GSK3β) and casein kinase-1 (CK1). Phosphorylated Gli is susceptible for ubiquitination by Skip-Cullin-F-box (SCF) protein/β-Transducing repeat Containing Protein (TrCP), which primes Gli to limited degradation in the proteasome. Truncated Gli (Gli-R) acts as a repressor of gene transcription.B. When hedgehog binds to Patch, it removes Patch from the PC, allowing Smo to enter the PC. The complex Hh-Patch is degraded in vesicles in the cytoplasm. The entry of Smo into the PC allows Smo activation. Active Smo abrogates phosphorylation and subsequent degradation of Gli. Full length Gli translocates to the nucleus where it acts as a transcription factor for several target genes.Of note, Shh, Ihh and Dhh ligands similarly activate the Hh pathway. Gli-1 does not undergo proteasomal degradation, and in the absence of ligand, Gli-2 is preferentially completely degraded in the proteasome while Gli-3 is partially degraded, and hence Gli-1 and Gli-2 act mostly as transcription promoters and Gli-3 can act as a transcription repressor.
Paper: Hedgehog Signaling In Liver Pathophysiology. Mariana Verdelho Machado, et al. J Hepatol. ;68(3):550-562. PMC5957514, Figure 1
Pathway figure: Hedgehog Signaling In Liver Pathophysiology
